# TGF-beta receptor, other
KEGG ortholog K04669
Symbol: TGFBRX

## Functional classification
KEGG Orthology (KO) > Brite Hierarchies > Protein families: metabolism > Protein kinases
Protein kinases > Receptor serine/threonine kinases (RSTK): TKL group > TGFBR2 family [OT]

## Genes in model organisms
Drosophila melanogaster (fruit fly): daw, myo
Caenorhabditis elegans (nematode): unc-129, tig-2

## References
Parker L et al. The divergent TGF-beta ligand Dawdle utilizes an activin pathway to influence axon guidance in Drosophila. Development 133:4981-91 (2006) PMID:17119022
